RHEA:56056: isoflavone 7-O-glucosyltransferase

Enzyme classification: EC 2.4.1.170, isoflavone 7-O-glucosyltransferase
Equation: genistein + UDP-alpha-D-glucose = genistein 7-O-beta-D-glucoside + UDP + H(+)
Participants:
- genistein [genistein(1−)]: CHEBI:74224; formula C15H9O5, charge -1; SMILES O=c1c(-c2ccc(O)cc2)coc2cc([O-])cc(O)c12
- UDP-alpha-D-glucose [UDP-α-D-glucose(2−)]: CHEBI:58885; formula C15H22N2O17P2, charge -2; SMILES O=c1ccn([C@@H]2O[C@H](COP(=O)([O-])OP(=O)([O-])O[C@H]3O[C@H](CO)[C@@H](O)[C@H](O)[C@H]3O)[C@@H](O)[C@H]2O)c(=O)[nH]1
- genistein 7-O-beta-D-glucoside [genistein 7-O-β-D-glucoside(1−)]: CHEBI:140305; formula C21H19O10, charge -1; SMILES O=c1c(-c2ccc(O)cc2)coc2cc(O[C@@H]3O[C@H](CO)[C@@H](O)[C@H](O)[C@H]3O)cc([O-])c12
- UDP [UDP(3−)]: CHEBI:58223; formula C9H11N2O12P2, charge -3; SMILES O=c1ccn([C@@H]2O[C@H](COP(=O)([O-])OP(=O)([O-])[O-])[C@@H](O)[C@H]2O)c(=O)[nH]1
- H(+) [hydron]: CHEBI:15378; formula H, charge 1; SMILES [H+]
Reaction SMILES (left to right): O=C1C(C2=CC=C(O)C=C2)=COC2=C1C(O)=CC([O-])=C2.O=C1C=CN([C@@H]2O[C@H](COP(=O)([O-])OP(=O)([O-])O[C@H]3O[C@H](CO)[C@@H](O)[C@H](O)[C@H]3O)[C@@H](O)[C@H]2O)C(=O)N1>>O=C1C(C2=CC=C(O)C=C2)=COC2=C1C([O-])=CC(O[C@@H]1O[C@H](CO)[C@@H](O)[C@H](O)[C@H]1O)=C2.O=C1C=CN([C@@H]2O[C@H](COP(=O)([O-])OP(=O)([O-])[O-])[C@@H](O)[C@H]2O)C(=O)N1.[H+]
Status: approved, chemically balanced.
Gene Ontology function: GO:0050004 isoflavone 7-O-glucosyltransferase activity
Cross-references: MetaCyc RXN-3581; KEGG R02932
Specific form of: a 7-hydroxyisoflavone + UDP-alpha-D-glucose = a 7-hydroxyisoflavone 7-O-beta-D-glucoside + UDP + H(+) (RHEA:56344)

Enzymes curated in Swiss-Prot (7 proteins, 4 organisms):
- Homo sapiens (Human): UGT3A2, UDP-glycosyltransferase 3A2 (Q3SY77; experimental; PMID:21088224, PMID:22621930); UGT3A1, UDP-glycosyltransferase 3A1 (Q6NUS8; experimental; PMID:22621930)
- Punica granatum (Pomegranate): UGT84A24, Gallate 1-beta-glucosyltransferase 84A24 (A0A193AU77; experimental; PMID:27227328); UGT84A23, Gallate 1-beta-glucosyltransferase 84A23 (A0A193AUF6; experimental; PMID:27227328)
- Bos taurus (Bovine): UGT3A1, UDP-glycosyltransferase 3A1 (Q1LZI1; by similarity)
- Mus musculus (Mouse): Ugt3a1, UDP-glycosyltransferase 3A1 (Q3UP75; by similarity); Ugt3a2, UDP-glycosyltransferase 3A2 (Q8JZZ0; by similarity)

Literature: PMID:6458246
